N5-Acyl-L-ornithine ester (cpd12355) in ModelSEED biochemistry

formula C6H11N2O3R2, charge 1, mass 160.0; SMILES *OC(=O)[C@@H]([NH3+])CCCNC(*)=O

Synonyms: N(5)-acyl-L-ornithine ester; N(5)-acyl-L-ornithine ester cation

KEGG C03625; ChEBI 83412

Consumed in:
- H2O + N5-Acyl-L-ornithine ester <=> Alcohol + H+ + N5-Acyl-L-ornithine (rxn06573, EC 3.1.1.48)
- H2O + N5-Acyl-L-ornithine ester <=> Alcohol + H+ + N(5)-acyl-L-ornithine (rxn49332)